NOP12 (SGD:S000005401)
Organism: Saccharomyces cerevisiae S288C
Type: Gene Ontology causal activity model

Annotated activities:
- NOP12 has RNA binding [sequence similarity: PMID 11452019]
- NOP12 acts in maturation of LSU-rRNA from tricistronic rRNA transcript (SSU-rRNA, 5.8S rRNA, LSU-rRNA) [mutant phenotype: PMID 11452019]
Other statements:
- NOP12 (located in nucleolus) [direct assay: PMID 11452019]
- NOP12 (part of preribosome) [direct assay: PMID 17922018]